# 3-(dibutylamino)-1-[1,3-dichloro-6-(trifluoromethyl)-9-phenanthrenyl]-1-propanol
Type: chemical
Organism: Homo sapiens
Identifier: CHEBI:94392

Targets:
1. 3-(dibutylamino)-1-[1,3-dichloro-6-(trifluoromethyl)-9-phenanthrenyl]-1-propanol (chemical) down-regulates the activity of KCNH2 by chemical inhibition. PMID 19222165